MNXR132241: cellulase

Reaction: Cellotriitol + D-cellotriose = Cellohexaitol + H2O
Not balanced or not checked.
Compounds:
- Cellotriitol (MNXM164669; sabiorkM:29187)
- D-cellotriose (MNXM5664; chebi:3528), C18H32O16, charge 0, SMILES OC[C@H]1O[C@@H](O[C@H]2[C@H](O)[C@@H](O)[C@H](O[C@H]3[C@H](O)[C@@H](O)C(O)O[C@@H]3CO)O[C@@H]2CO)[C@H](O)[C@@H](O)[C@@H]1O
- Cellohexaitol (MNXM167403; sabiorkM:29188), C36H64O31, charge 0, SMILES OC[C@@H](O)[C@@H](O[C@@H]1O[C@H](CO)[C@@H](O[C@@H]2O[C@H](CO)[C@@H](O[C@@H]3O[C@H](CO)[C@@H](O[C@@H]4O[C@H](CO)[C@@H](O[C@@H]5O[C@H](CO)[C@@H](O)[C@H](O)[C@H]5O)[C@H](O)[C@H]4O)[C@H](O)[C@H]3O)[C@H](O)[C@H]2O)[C@H](O)[C@H]1O)[C@H](O)[C@@H](O)CO
- H2O (WATER; mnx:WATER), H2O, charge 0, SMILES [H]O[H]
EC numbers: 3.2.1.4 (cellulase)

The same reaction in each source database:
- SABIO-RK 13690: H2O + Cellohexaitol = Cellotriose + Cellotriitol
